microRNA: mmu-miR-743a-3p
Species: Mus musculus
Database: miRTarBase
Content: experimentally tested microRNA to target interactions; genes are those of the organism named

Repressed targets with strong evidence (1):
- Mdh2 (malate dehydrogenase 2, NAD (mitochondrial)): Luciferase reporter assay, Reporter assay (site cttattcagcatcatgtctttg); PMID 21623795

Weak evidence from HITS-CLIP, PMID 19536157 (2):
Hlcs, Klra2

Weak evidence from HITS-CLIP, PMID 21258322 (15):
- 0610030E20Rik (RIKEN cDNA 0610030E20 gene)
- Bach2 (BTB and CNC homology, basic leucine zipper transcription factor 2)
- Cntn2 (contactin 2)
- Dph6 (diphthamine biosynthesis 6)
- Dusp18 (dual specificity phosphatase 18)
- Grm1 (glutamate receptor, metabotropic 1)
- Iws1 (IWS1, SUPT6 interacting protein)
- Lin28b (lin-28 homolog B)
- Lix1 (limb and CNS expressed 1)
- Ppm1f (protein phosphatase 1F (PP2C domain containing))
- Rad51d (RAD51 paralog D)
- Serpina1a (serine (or cysteine) peptidase inhibitor, clade A, member 1A)
- Sfxn4 (sideroflexin 4)
- Slc35d2 (solute carrier family 35, member D2)
- Zfhx3 (zinc finger homeobox 3)

Weak evidence from HITS-CLIP, PMID 23142080 (77):
- Gprasp3 (G protein-coupled receptor associated sorting protein family member 3)
- Cd8a (CD8 subunit alpha)
- Phox2b (paired-like homeobox 2b)
- Fosl2 (fos-like antigen 2)
- Cxcl3 (C-X-C motif chemokine ligand 3)
- Cttnbp2nl (CTTNBP2 N-terminal like)
- Peg10 (paternally expressed 10)
- Tmlhe (trimethyllysine hydroxylase, epsilon)
- Arid2 (AT-rich interaction domain 2)
- Sema4d (sema domain, immunoglobulin domain (Ig), transmembrane domain (TM) and short cytoplasmic domain, (semaphorin) 4D)
- Akna (AT-hook transcription factor)
- Top2a (topoisomerase (DNA) II alpha)
- Krtap10-31 (keratin associated protein 10-31)
- Rab6a (RAB6A, member RAS oncogene family)
- Tmtc3 (transmembrane and tetratricopeptide repeat containing 3)
- Sumf1 (sulfatase modifying factor 1)
- Ankrd16 (ankyrin repeat domain 16)
- Dstyk (dual serine/threonine and tyrosine protein kinase)
- Galnt4 (polypeptide N-acetylgalactosaminyltransferase 4)
- Trim25 (tripartite motif-containing 25)
- Dcun1d1 (defective in cullin neddylation 1 domain containing 1)
- Yae1d1 (Yae1 domain containing 1)
- Dek (DEK proto-oncogene)
- Lrrc4c (leucine rich repeat containing 4C)
- Snx27 (sorting nexin family member 27)
- Magt1 (magnesium transporter 1)
- Lrig1 (leucine-rich repeats and immunoglobulin-like domains 1)
- Zpbp (zona pellucida binding protein)
- Fign (fidgetin)
- Kcnv1 (potassium channel, subfamily V, member 1)
- Pgp (phosphoglycolate phosphatase)
- Slc5a3 (solute carrier family 5 (inositol transporters), member 3)
- Foxn3 (forkhead box N3)
- Grm2 (glutamate receptor, metabotropic 2)
- Plxna4 (plexin A4)
- Gm5460 (predicted gene 5460)
- Dusp11 (dual specificity phosphatase 11 (RNA/RNP complex 1-interacting))
- Serinc1 (serine incorporator 1)
- Zswim6 (zinc finger SWIM-type containing 6)
- Celf2 (CUGBP, Elav-like family member 2)
- Cemip (cell migration inducing protein, hyaluronan binding)
- Frem2 (Fras1 related extracellular matrix protein 2)
- Tmem41b (transmembrane protein 41B)
- Nxph1 (neurexophilin 1)
- Elovl5 (ELOVL fatty acid elongase 5)
- Cetn3 (centrin 3)
- Sgk3 (serum/glucocorticoid regulated kinase 3)
- St6gal1 (beta galactoside alpha 2,6 sialyltransferase 1)
- Gm14326 (predicted gene 14326)
- Scaf11 (SR-related CTD-associated factor 11)
- Cpd (carboxypeptidase D)
- Epb41l4a (erythrocyte membrane protein band 4.1 like 4a)
- Phf3 (PHD finger protein 3)
- Npas3 (neuronal PAS domain protein 3)
- Ppm1k (protein phosphatase 1K (PP2C domain containing))
- Zfp931 (zinc finger protein 931)
- Tbc1d2b (TBC1 domain family, member 2B)
- Sv2b (synaptic vesicle glycoprotein 2b)
- Tsn (translin)
- Gna14 (guanine nucleotide binding protein, alpha 14)
- Rc3h1 (RING CCCH (C3H) domains 1)
- Opa3 (optic atrophy 3)
- Cd28 (CD28 antigen)
- Krit1 (KRIT1, ankyrin repeat containing)
- Scn3a (sodium channel, voltage-gated, type III, alpha)
- Nr1d2 (nuclear receptor subfamily 1, group D, member 2)
- Asprv1 (aspartic peptidase, retroviral-like 1)
- Galnt10 (polypeptide N-acetylgalactosaminyltransferase 10)
- Sec24a (SEC24 homolog A, COPII coat complex component)
- Tspan13 (tetraspanin 13)
- Nmnat3 (nicotinamide nucleotide adenylyltransferase 3)
- Anapc11 (anaphase promoting complex subunit 11)
- Zfp709 (zinc finger protein 709)
- Eda2r (ectodysplasin A2 receptor)
- Aptx (aprataxin)
- Epha7 (Eph receptor A7)
- Dglucy (D-glutamate cyclase)

Weak evidence from HITS-CLIP, PMID 23597149 (1):
Astn2

Weak evidence from HITS-CLIP, PMID 25083871 (6):
Pappa Rasa2 Pm20d2 Syp Srrm4 Itih5
